MNXR187436: reaction in the MetaNetX namespace

Reaction: tetrahydrogeranylgeranyl bacteriochlorophyllide b + NADP(+) = dihydrogeranylgeranyl bacteriochlorophyllide b + H(+) + NADPH
Mass and charge balanced.
Compounds:
- tetrahydrogeranylgeranyl bacteriochlorophyllide b (MNXM1100470; seedM:cpd32094), C55H70MgN4O6, charge 0, SMILES C/C=C1/C2=CC3=C(C)C4=C5C(=C6[C@@H](CCC(=O)OC/C=C(\C)CCC[C@H](C)CCC[C@H](C)CCC=C(C)C)[C@H](C)C7=CC8=C(C)C(C(C)=O)=C9C=C([C@@H]1C)N2[Mg](N89)(N35)N76)[C@@H](C(=O)OC)C4=O
- NADP(+) (MNXM5; chebi:58349), C21H25N7O17P3, charge -3, SMILES NC(=O)C1=CC=C[N+]([C@@H]2O[C@H](COP(=O)([O-])OP(=O)([O-])OC[C@H]3O[C@@H](N4C=NC5=C4N=CN=C5N)[C@H](OP(=O)([O-])[O-])[C@@H]3O)[C@@H](O)[C@H]2O)=C1
- dihydrogeranylgeranyl bacteriochlorophyllide b (MNXM1100799; seedM:cpd34751), C55H68MgN4O6, charge 0, SMILES C/C=C1/C2=CC3=C(C)C4=C5C(=C6[C@@H](CCC(=O)OC/C=C(\C)CCC[C@H](C)CC/C=C(\C)CCC=C(C)C)[C@H](C)C7=CC8=C(C)C(C(C)=O)=C9C=C([C@@H]1C)N2[Mg](N89)(N35)N76)[C@@H](C(=O)OC)C4=O
- H(+) (MNXM1; mnx:PROTON), H, charge 1, SMILES [H+]
- NADPH (MNXM738702; chebi:57783), C21H26N7O17P3, charge -4, SMILES NC(=O)C1=CN([C@@H]2O[C@H](COP(=O)([O-])OP(=O)([O-])OC[C@H]3O[C@@H](N4C=NC5=C4N=CN=C5N)[C@H](OP(=O)([O-])[O-])[C@@H]3O)[C@@H](O)[C@H]2O)C=CC1

The same reaction in each source database:
- ModelSEED rxn47428: NADP + tetrahydrogeranylgeranyl bacteriochlorophyllide b = NADPH + H+ + dihydrogeranylgeranyl bacteriochlorophyllide b
